Secologanin
KEGG compound C01852
Also called: (-)-Secologanin

[Properties]
* Formula: C17H24O10
* Exact mass: 388.1369
* Mol weight: 388.37

[Reactions]
* Loganin + [Reduced NADPH---hemoprotein reductase] + Oxygen <=> Secologanin + [Oxidized NADPH---hemoprotein reductase] + 2 H2O (R03555, EC 1.14.19.62)
* 3-alpha(S)-Strictosidine + H2O <=> Tryptamine + Secologanin (R03738, EC 3.5.99.13)
* Dopamine + Secologanin <=> Deacetylipecoside + H2O (R05749, EC 3.5.99.16)
* Dopamine + Secologanin <=> Deacetylisoipecoside + H2O (R05750, EC 3.5.99.15)
* S-Adenosyl-L-methionine + Secologanate <=> S-Adenosyl-L-homocysteine + Secologanin (R05834, EC 2.1.1.50)
* Secologanin <=> Gentiopicrin (R08500)

[Pathways]
* Indole alkaloid biosynthesis (map00901)
* Monoterpenoid biosynthesis (map00902)
* Isoquinoline alkaloid biosynthesis (map00950)
* Biosynthesis of plant secondary metabolites (map01060)
* Biosynthesis of terpenoids and steroids (map01062)
* Biosynthesis of alkaloids derived from shikimate pathway (map01063)
* Biosynthesis of alkaloids derived from terpenoid and polyketide (map01066)
* Metabolic pathways (map01100)
* Biosynthesis of secondary metabolites (map01110)

[Modules]
* Geissoschizine biosynthesis, tryptophan => geissoschizine (M00981)

[Classification]
* Lipids > PR  Prenol lipids > PR01 Isoprenoids > PR0102 C10 isoprenoids (monoterpenes) > PR010207 Iridoid, 10-alkyliridoid and secoiridoid monoterpenoids
* Phytochemical compounds > Terpenoids > Monoterpenoids (C10) > Secoiridoids
* Glycosides > O-glycosides > Iridoid glycosides
* Secondary metabolites in pathway maps [br08011.html] > Biosynthetic pathways and modules of secondary metabolites

[Cross-references]
* CAS: 19351-63-4
* PubChem: 4969
* LIPIDMAPS: LMPR0102070002
* KNApSAcK: C00003098
* PDB-CCD: SCG[PDBj]
* NIKKAJI: J15.538A
